a dihomo gamma linolenoyl [acp] (cpd28485) in ModelSEED biochemistry

formula C34H58N3O9PR2S, charge 0; SMILES *[NH2+][C@@H](COP(=O)([O-])OCC(C)(C)[C@@H](O)C(=O)NCCC(=O)NCCSC(=O)CCCCCC/C=C\C/C=C\C/C=C\CCCCC)C(*)=O

Synonyms: dihomogammalinolenoyl-acp

MetaCyc dihomogammalinolenoyl-acp

Formed in:
- NADH + H+ + dihomo gamma linolenoyl-2-enoyl [acp] <=> NAD + a dihomo gamma linolenoyl [acp] (rxn23282, EC 1.3.1.-)
Consumed in:
- H2O + a dihomo gamma linolenoyl [acp] <=> H+ + 8,11,14-Icosatrienoate + ACP (rxn23283, EC 3.1.2.14)